Increase, Mitochondrial dysfunction leads to Degeneration of dopaminergic neurons of the nigrostriatal pathway (part 2 of 2)
KE 890 | SH-SY5Y DoD8 | NeuriTox | DoD3-DoD6 + D6-D8 (120h) | EC25 | 0.0398 µM (viability) 0.025 µM (neurites) | Delp 2021, Figure 3 (+Fig S3C) |
KE 890 | SH-SY5Y DoD8 | Viability | DoD3-6 + DoD6-8 (120h) | EC50 | 1µM (viability) | ENVJMMONO(2020)22 van der Stel, Fig10 / Annex 1.16 |
1EC estimated visually from graph.
2Number of biological replicates unclear
Fenpyroximate
LUHMES
Glucose
KE177: In intact LUHMES, OCR was reduced with 20 µM fenpyroximate (only 2 biological replicates of a single concentration). MMP, as measured via TMRE, was affected at 26 µM and ATP content at 13-15 µM.
KE890: was measured in multiple studies. Neurite area was reduced at concentrations starting at 11-50 µM. The effect on viability was variable: it ranged from 20 µM to > 100 µM. Prolonged exposure (120 h) to fenpyroximate reduced the EC25 to 2.5 and 6.3 µM, for neurite area and viability, respectively.
Galactose:
KE177: In galactose-containing medium, MMP was affected at 0.2 nM, and ATP was affected at 0.7 nM. These values correspond to a shift of 10.000 fold.
KE890: Neurite area was affected at 0.4 – 3 nM (10.000-fold shift) and viability at 14 – 32 nM (1000-fold shift).
SH-SY5Y
KE177: Only one study investigated the effect of fenpyroximate on KE2. MMP (measured via rhodamine123) was affected at 0.79 µM.
KE890: Neurite integrity and viability was not affected at concentrations up to 10 µM, which was the highest tested concentration. In the prolongued exposure scenario (120 h), viability and neurite integrity were affected both at 4 µM.
Pyrimidifen
LUHMES
KE177: Only two studies measured KE2 in LUHMES cells: At a concentration of 12.5 uM, pyrimidifen reduced OCR by 75% in intact cells. Of note, this study consisted of only two biological replicates at a single chemical concentration. ATP levels were affected at 20 uM when cells were exposed to pyrimidifen for 24 h.
KE890 was affected in LUHMES cells between 16 – 50 uM when treated from DoD2 to DoD3. In the repeat dosing scenario (120 h), LUHMES were affected at 1.6 uM. LUHMES cultured in galactose medium were sensitive to pyrimidifen at low nanomolar concentrations (0.3 – 3 nM), which corresponds to a shift of 10.000-fold.
SH-SY5Y
Only one study measured KE2 in differentiated SH-SY5Y cells: MMP (measured via rhodamine 123) was affected by pyrimidifen at 0.8 uM.
KE4 was not affected in SH-SY5Y cells, in both the 24 h and the 120 h scenario. In both cases, the highest tested concentration was 10 uM.
Please see Tebufenpyrad and cIII inhibitors in the attached document
- Not endorsed

Uncertainties and inconsistencies:
- Several in vitro studies applying rotenone to evoke mitochondrial dysfunction came to the conclusion that rotenone-dependent ROS formation, and not the rotenone-evoked drop in ATP is the primary cause for cell degeneration. These observations are largely based on experimental systems employing the rotenone insensitive NADH dehydrogenase NDI 1. Expression of NDI 1 protected rotenone exposed cells from degeneration. The presence of NDI 1 however results in a substitution of ATP. Endogenously expressed complex I is still present in these models and it can be assumed that rotenone exposure would still lead to a complex I-dependent formation of ROS that precludes the modeling of a precise cause-consequence relationship between either ATP depletion or elevated ROS levels with the demise of DA neurons.
- Several studies indicate a dominant role of ROS in the degeneration of DA neurons, based on models in which rotenone/MPP+ mediated mitochondrial dysfunction and cell degeneration was protected by the presence of exogenously added antioxidants. Maintenance of the endogenous redox potential however is a highly ATP-dependent process. Clear-cut separations between the respective contribution of ROS or the role of an inhibited mitochondrial ATP synthesis on the degeneration of DA neurons is hence difficult to postulate.
- Studies with chronic partial GSH depletions indicated that an experimental reduction of GSH/GSSG by ca. 50 % has no influence on cell viability. Reports involving rotenone and MPP+ however regularly observe degeneration of DA neurons under conditions of GSH depletion around 50 %. These observations indicate a more prominent role of the intracellular drop of ATP evoked by the complex I inhibitors in the process of cell degeneration.
- Studies in which oxidative stress is generated e.g. by the application of DA or 6-OHDA not only observed a challenge of the cellular redox potential, but also reversible and irreversible inhibitory mechanisms of mitochondrial respiratory chain complexes (nitration, S-nitrosation) that are accompanied by an inhibition of the respiratory chain in the absence of pharmacological complex I inhibitors. These observations illustrate the close mutual interaction between oxidative stress and the inhibition of mitochondrial respiration and point to a profound role of direct mitochondrial inhibition also under oxidative stress conditions.
- Mitochondrial dysfunction is generally associated with conditions of oxidative stress. Dysfunctional mitochondria can act as potent source of superoxide. Oxidative stress associated with PD however not only originates from mitochondrial ROS, but also from DA autoxidation and the Fenton reaction, as well as from inflammatory activated adjacent glia. Interpretations on the role of oxidative stress in DA neurons and its role in DA neurodegeneration is hence hampered by the fact that the respective origin of the reactive oxygen species formed (mitochondria, DA autoxidation, inflammation of glia cells) is rather difficult to identify and often shows overlappings (Murphy et al., 2009; Starkov et al., 2008, Cebrian et al., 2015).
- In PD patients, a reduction in complex I activity in the SNpc, but also in peripheral tissue and cells such as platelets, was reported. Studies with isolated mitochondria indicated that for efficient inhibition of mitochondrial ATP formation, an inhibition of complex I by ca. 70 % is necessary (Davey et al., 1996). Reports on the reduction of complex I activity in PD patients however repeatedly indicated an inhibition of only 25-30 % (Schapira et al., 1989; Schapira et al., 1990; Janetzky et al., 1994).
- Data available on the respective inhibition of the components of the respiratory chain are highly dependent on the experimental setup used. Analysis of mitochondrial respiratory chain complex activities in mitochondrial homogenates provide results different from data obtained with intact, isolated mitochondria. These aspects need to be considered in the interpretation of such data (Mann et al., 1992; Parker et al., 2008; Mizuno et al., 1989; Schapira et al., 1990; Cardellach et al., 1993)
- Revision of AOP3 (Project: NP/EFSA/PREV/2024/02):
Uncertainty | Impact | Reason
Toxicity data only available from cells cultured in glucose-containing medium | High | In vitro cell cultures in general are characterized by an unphysiological high glycolysis rate. In the presence of glucose any KE is influenced by the contribution of oxidative phosphorylation in addition to glycolysis to meet the cellular need for ATP. Thus, the KEs are influenced by the glycolysis rate. Glucose concentrations in culture medium higher than the physiological level enhances cellular resistance to mitochondrial dysfunction. Replacement of glucose with galactose shifts cellular metabolism towards mitochondrial oxidative phosphorylation and increase dependence on mitochondrial respiration.
Time of exposure (24h) | High | It is possible that the effects on KE177 occurs more rapidly than that required to observe an effect on KE890. For some of the selected chemicals, the effects start close to the highest tested, concentration after 24 h and continue when exposure is prolonged to 120 h, or may only occur after 120 h.
OCR measured at a single high concentration | High | The lack of concentration-response information for KE177 leads to an increased uncertainty in the concordance of the concentration-response relationship across the KEs.
Neurite outgrowth assays (NA) | Medium | The assays for KE4 were mostly conducted from DoD2 to DOD3. NA tested on differentiating neurons is not representative of an adult stage. Active molecular mechanisms that are no longer present in adult or differentiated cells are involved in development. A reduction in neurite area may be due to the degeneration of neurites or interference with developing pathways. In this exposure scenario, it is unclear whether the chemical would lead to a loss of neurons, or only a delay in neurite outgrowth. A loss in neurite integrity in the absence of a loss of viability was not considered sufficient to indicate activation of KE 890.
Rotenone | Medium | To summarize, the evidence for rotenone affecting the KER in LUHMES is strong, but it should be noted that there is large variation in the determined effective concentrations. For example, ATP production was found to be affected at 100 nM to 100 µM (a range of 1000-fold) in the same study. ATP content in LUHMES cells cultured in galactose medium was affected at 0.01-6 nM (three independent studies), which corresponds to a range of 600-fold. The reasons for these variations in efficacy are currently unknown.
Methodological limits | Medium-low | • For some assays and chemicals, only two biological replicates were performed (instead of 3), therefore results should be considered with caution. • In certain studies (i.e., Bennekou 2020), concentration-response data were sometimes “re-normalized”. For many assays, results are normalized to an untreated control, which is set at 100%. But if the results of low concentrations of the solvent chemical are not sufficiently close to 100%, it is assumed that the solvent control was measured imprecise and the curve is re-normalized (i.e., shifted) to reach a 100%. In this situation, some information about the variability in the assay is lost. • Different assays have a different effect concentration (i.e., EC25 and EC50). Occasionally, also the same assay can have different effect levels depending on the publication, which reduces overall comparability. However, in most cases the EC25 and EC50 are within a factor of 3 of each other, thus limiting the uncertainty.
Additional uncertainties of interest for this document are discussed in Bennekou et al- OECD Series on Testing and Assessment No. 326, Case study on the use of integrated approaches to testing and assessment for identification and characterisation of parkinsonian hazard liability of deguelin by an aop-based testing and read across approach.
- Not endorsed

Quantitative understanding:
Quantitative understanding for this KE relationship mainly comes from in-vitro and engineered systems, using rotenone and MPTP as main chemical stressors. A clear response- response effect is evident as well as temporality was mainly supported by evidence that modulation of the KE up was attenuating or preventing the KE down. Evidence of dose relationship was limited, as most of the time a single, generally high, concentration was used.
KE 2 upstream | KE 4 downstream | Comments | Reference
Rotenone experiments | | |
Mitochondrial membrane potential reduced by 50 % upon rotenone treatment. Back to 80 % compared to controls in the presence of the flavonoid rutin. Intracellular Ca2+ elevated by a factor of 3 by rotenone, reduction to an increase of 1.5 in the presence of rutin. ROS increased by a factor of 6.5; increase of ROS by a factor of 2 in the presence of rutin. | Rotenone (10 µM) resulted in a reduction of cell viability by 50 %. In the presence of rutin, cell viability was only reduced by 10 % upon rotenone treatment | SH-SY5Y cells exposed to rotenone (10 µM) for 24 h. When applied alone, rutin displayed no toxic effects, up to 100 µM. Rutin was added to the cells 30 min prior rotenone at concentrations from 0-10 µM | Park et al., 2014
Mitochondrial membrane potential reduced by ca. 66 % upon rotenone treatment; in the presence of celastrol, reduction by ca. 55 %. ROS formation increased by a factor of 2 in the presence of rotenone; ROS increase by a factor of 1.5 in the presence of celastrol. | Cell viability was reduced by 50 % by rotenone; In the presence of the triterpene celastrol, cell viability was only reduced by ca. 10 % | SH-SY5Y + rotenone (10 µM). Celastrol (2.5 nM) was applied 90 min prior to rotenone. Cells were incubated with the two compounds for a period of 24 h. | Choi et al., 2014
| TH staining in the SNpc in arbitrary units: Control (25) Rotenone (14) Rotenone + NDI 1(22) TH staining in the striatum Control (70) Rotenone (40) Rotenone + NDI 1 (65) DA levels in the striatum: Control (2.5) Rotenone (1.3) Rotenone + NDI 1 (2.2) | 5 month old male Sprague-Dawley rats (ca. 500 g) received intracerebral injection of recombinant adeno-associated virus with the NADH dehydrogenase NDI 1 gene. 45 days after virus injection, rats were treated with rotenone-loaded microspheres (poly(DL-lactide-co-glycolide). 100 mg rotenone /kg body weight s.c. With this method, HPLC analysis of plasma rotenone revealed levels of 2 µM 14 days after microsphere treatment, and 1 µM 60 days after microsphere treatment. Behavioral experiments and brain sample collection was conducted 30 days after rotenone treatment. | Marella et al., 2008
MPP+ experiments | | |
Decline in mitochondrial transmembrane potential by MPP+; 50 % prevention from this decline by rosmarinic acid. NADH levels were reduced by ca. 50 % in the presence of MPP+; loss of NADH was completely prevented by the presence of rosmarinic acid. ROS levels increased by 50 % in the presence of MPP+. Rosmarinic acid lead to a reduced increase of ROS by only 20 % compared with the untreated control. | Cell viability reduced by MPP+ by 30 %, complete protection by the presence of the antioxidant rosmarinic acid. Striatal DA content reduced by 40 % by MPP+ treatment, partially protected by rosmarinic acid back to a value of 25 % reduction compared with the untreated control. | MES23.5 cells exposed to MPP+ (200 µM) for 24 h. Rosmarinic acid (1 nM) was applied 30 min prior to MPP+ treatment. | Du et al. 2010
Reduction in mitochondrial membrane potential by 60 % (MPP+), by 50 % (rotenone), complete recovery by the co-incubation with ISB, PHT, PHO | SH-SY5Y + MPP+: Cell viability reduced by 66 %; ISB, PHT, PHO partially protected from cell death with a reduction in cell viability by ca. 20 % SH-SY5Y + rotenone: reduction in cell viability by 60 % Partial protection by ISB, PHT, PHO to a reduction in cell viability by 25-50 %. SH-SY5Y + BSO: Reduction in cell viability by 80 % ISB, PHT, PHO partially protected with a residual decline in cell viability by ca. 20 % | SH-SY5Y + MPP+ (200 µM) or rotenone (150 nM) or BSO (150 µM) for 60 h and 72 h. Antioxidants tested: Iminostilbene (ISB) Phenothiazine (PHT) Phenoxazine (PHO) The antioxidants were applied 2 h prior to rotenone, MPP+, or BSO treatment | Hajieva et al., 2009
Circumvention of endogenous complex I | | |
wt cells exposed to rotenone: increase in carbonyl content as marker of oxidative stress by 100 %; completely prevented in NDI 1 expressing cells. In midbrain slice cultures exposed to rotenone: increase in carbonyl content by 20 % Rats exposed to rotenone: increase in carbonyl content: 27 % in the striatum, increase by 41 % in the midbrain | SK-N-MC cells: rotenone evoked cell death protected by ca. 90 % in NDI 1 expressing cells. Rotenone induced cell death prevented by 80 % by alpha-tocopherol (62.5 µM and 125 µM). | SK-N-MC human neuroblastoma cells transfected with the rotenone insensitive NADH dehydrogenase NDI 1; Cells were treated with rotenone (100 nM) for 48 h or with BSO (10 µM) for 24 h. When both compound were used in a combined experiment, cells were first treated with BSO (10 µM) for 24 h, then rotenone (10 nM) was added for additional 36 h. | Sherer et al., 2003
Application of the complex I inhibitors: Rotenone Fenazaquin Fenpyroximate Pyridaben Tebufenpyrad Pyridaben | Time and concentration-dependent cell death with rotenone and a series of other complex I inhibitors. NDI 1 expressing cells were resistant towards the different complex I inhibitors. | SK-N-MC human neuroblastoma cells expressing the rotenone-insensitive NADH dehydrogenase NDI 1 from saccharomyces cerevisiae. All complex I inhibitors applied were added at the concentrations: 10 nM, 100 nM, 1 µM. Pyridaben was applied at 1 µM, 10 µM, 100 µM. Viability was assessed after 48 h, ATP was detected after 6 h. Carbonyl content was detected after 24 h. | Sherer et al., 2007
Oxygen consumption rate doubled by MB in the absence of complex I inhibitor. Oxygen consumption reduced by 50 % by rotenone; completely reversed to control levels by the presence of MB. Complex I-III activity reduced by 95 % by rotenone. Reversed to control levels by the presence of MB. | HT22 cell viability reduced by 70 % by rotenone. In the presence of MB, reduction by only 10 % of cell viability was observed. In rats treated with rotenone, rotarod retention time was reduced by 50 % by rotenone. Completely reversed to control levels by the co-administration of MB. In rats, rotenone evoked a reduction of striatal DA by 50 %; completely reversed to control levels by MB Complex I-III activity in the striatum of rats was reduced by 50 %, residual inhibition of 10 % observed in rats that were additionally treated with MB | The study included: Isolated rat heart mitochondria exposed to rotenone (5 µM) (instant treatment) Hippocampal HT-22 cells exposed to rotenone (2-8 µM) for 24 h. Rats receiving rotenone (5 mg/kg/day via osmotic minipumps for 8 days Test of methylene blue (MB) (10 and 100 ng/ml in isolated mitochondria; 1 and 10 µg/ml in HT 22 cells) to circumvent the complex I/III blockade | Wen et al. 2011
Cybrid cells with PD mtDNA display a reduction in complex I activity by 20 %. | Cybrid cells: increase in basal formation of reactive oxygen species by 80%. 2-times higher sensitivity towards MPP+ as stressor | SH-SY5Y cells devoid of mtDNA; fused with platelets from PD patients for mitochondria transfer: cybrid cells. Treatment with MPP+ (40 or 80 µM) for 24 h or 48 h | Swedlow et al., 1996
Oxidative stress causes mitochondrial dysfunction | | |
Isolated mitochondria: Exposure to DA: loss of ca. 50 % membrane potential. Completely protected by GSH or N-acetyl-cystein (NAC) Decline of mitochondrial respiration capacity by 90 %. In the presence of NAC or GSH, only a reduction by 25-30 % was observed. PC12 cells exposed to DA, then isolation and analysis of mitochondria: inhibition of complex I activity by ca. 50 %, prevented by co-incubation with NAC. Inhibition of complex II and III; prevented by NAC. Intact PC12 exposed to DA: Mitochondrial transmembrane potential reduced by ca. 50 %; prevented by NAC Intracellular ATP reduced by ca. 50 %; Cell death increased by DA by ca. 30 %, caspase 3 activity increased by a factor of 3; all increases prevented by the presence of NAC. | PC12 cells exposed to DA: Increase in intracellular ROS by a factor of 2; completely reversed by NAC Quinoprotein formation increased by a factor of 3; completely prevented by the presence of NAC or GSH. Cell death increased from 3 % (control) to 37 % (DA). Reduced to 10 % in the presence of NAC. | PC12 cells and isolated rat brain mitochondria exposed to dopamine (100-400 µM). N-acetyl cysteine or GSH for protection were added at a concentration of 2.5 mM. In experiments including isolated mitochondria, NAC and GSH were added 2 h prior to DA. In experiments including PC12 cells, NAC and GSH were added 1 h prior DA. Isolated mitochondria were exposed to DA for 2 h; PC12 cells were expose to DA for 24 h. | Jana et al., 2011
Reduction of intracellular GSH by 50 % and of intramitochondrial GSH by 60 % leads to: Mitochondrial ROS increased by 30 % ATP levels reduced by 66 % Mitochondrial activity reduced by 66 % State 3 respiration reduced by 60 % Complex I activity inhibited by 60 % | Whole cell ROS increased by 30 % | PC12 cells with inducible knockdown of glutamyl cysteine synthetase (inhibition of GSH synthesis) by addition of 25 µg/ml doxycycline. Treatment for 24 h with doxycycline resulted in a GSH decline by ca. 50 %. | Jha et al., 2000
Reduction of GSH levels by ca. 50 % result in: Complex I inhibition by 40 %; completely reversed by DTT. | No cell toxicity under the applied conditions | N27 cells exposed to BSO (2.5 µM) for 7 days: Total glutathione was declined by ca. 50 % by this chronic treatment; absence of cell toxicity under these conditions. DTT for restoration of complex I activity was added at 1 mM. | Chinta et al., 2006
- Revision of AOP3 (Project: NP/EFSA/PREV/2024/02):
The quantitative understanding of the KERs was gained by modelling the KERs within the qAOP framework and methods that were developed in Tebby et al., (2022). Data and uncertainties are reported in "quantitative understanding" sections of AOP 3 (cI inhibitor) and AOP 587 (cIII inhibitors).
- Not endorsed

Response-response relationship:
- Revision of AOP3 (Project: NP/EFSA/PREV/2024/02):
An overview of these data across AOPs and KEs, summarising the percentage effect on each KE, is presented in the “Evidence assessment” sections of AOP 3 (cI inhibitor) and AOP 587 (cIII inhibitors).
- Not endorsed

Taxonomic applicability:
There are no sex or age restiction for the applicability of this KEr and mitochondrial are essential for most of eukariotyc cells. Rotenone and MPTp have been tested successfully in primates and mice. The mouse C57BL/6 strain is the most frequently used strain in the reported experiments. A difference in vulnerability was observed, particularly for rats, depending on the strain and route of administration. The Lewis strain gives more consistency in terms of sensitivity when compared to the Sprague Dawley. In addition to rodents, the pesticide rotenone has been also studied in Caenorhabditis elegans (C.elegans), Drosophila, zebrafish and Lymnaea Stagnalis (L.stagnalis) (Johnson et al., 2015), indicating that the system is preseved across species.

References:
Alam M, Schmidt WJ.Behav Brain Res. Rotenone destroys dopaminergic neurons and induces parkinsonian symptoms in rats. 2002 Oct 17;136(1):317-24.
Alimohammadi Mahshid, Birthe Meyburg, Anna-Katharina Ückert, Anna-Katharina Holzer, Marcel Leist, 2023. EFSA Pilot Project on New Approach Methodologies (NAMs) for Tebufenpyrad Risk Assessment. Part 2. Hazard characterisation and identification of the Reference Point. EFSA supporting publication 2023:EN-7794. 56 pp. doi:10.2903/sp.efsa.2023.EN-7794
Andén NE, Hfuxe K, Hamberger B, Hökfelt T (1966) A quantitative study on the nigro-neostriatal dopamine neuron system in the rat. Acta Physiol Scand. 67(3):306-12.
Antunes F, Han D, Rettori D, Cadenas E. (2002) Mitochondrial damage by nitric oxide is potentiated by dopamine in PC12 cells. Biochim Biophys Acta. 1556(2-3):233-8.
Beal MF, Matthews RT, Tieleman A, Shults CW (1998) Coenzyme Q10 attenuates the 1-methyl-4-phenyl-1,2,3,tetrahydropyridine (MPTP) induced loss of striatal dopamine and dopaminergic axons in aged mice. Brain Res. 783(1):109-14.
Bennekou, S. H., van der Stel, W., Carta, G., Eakins, J., Delp, J., Forsby, A., Kamp, H., Gardner, I., Zdradil, B., Pastor, M., Gomes, J. C., White, A., Steger-Hartmann, T., Danen, E. H. J., Leist, M., Walker, P., Jennings, P., & van de Water, B. (2020).ENV/JM/MONO(2020)23 Case study on the use of integrated approaches to testing and assessment for mitochondrial complex-iii-mediated neurotoxicity of azoxystrobin - read-across to other strobilurins: Series on testing and assessment no. 327. Organisation for Economic Co-operation and Development.
Berthet A, Margolis EB, Zhang J, Hsieh I, Zhang J, Hnasko TS, Ahmad J, Edwards RH, Sesaki H, Huang EJ, Nakamura K. (2014) Loss of mitochondrial fission depletes axonal mitochondria in midbrain dopamine neurons. J Neurosci. 34(43):14304-17.
Betarbet R, Sherer TB, MacKenzie G, Garcia-Osuna M, Panov AV, Greenamyre JT (2000) Chronic systemic pesticide exposure reproduces features of Parkinson's disease. Nat Neurosci. 3(12):1301-6.
Bevan MD, Booth PA, Eaton SA, Bolam JP (1998) Selective innervation of neostriatal interneurons by a subclass of neuron in the globus pallidus of the rat. J Neurosci. 18(22):9438-52.
Bezard E, Gross CE, Fournier MC, Dovero S, Bloch B, Jaber M Exp Neurol. Absence of MPTP-induced neuronal death in mice lacking the dopamine transporter.1999 Feb;155(2):268-73.
Bolam JP, Pissadaki EK (2012) Living on the edge with too many mouths to feed: why dopamine neurons die. Mov Disord. 27(12):1478-83. Cardellach F, Martí MJ, Fernández-Solá J, Marín C, Hoek JB, Tolosa E, Urbano-Márquez A. (1993) Mitochondrial respiratory chain activity in skeletal muscle from patients with Parkinson's disease. Neurology. 43(11):2258-62.
Bywood PT, Johnson SM. Mitochondrial complex inhibitors preferentially damage substantia nigra dopamine neurons in rat brain slices. Exp Neurol. 2003 Jan;179(1):47-59. doi: 10.1006/exnr.2002.8044. PMID: 12504867.
Caboni P, Sherer TB, Zhang N, Taylor G, Na HM, Greenamyre JT, Casida JE. Rotenone, deguelin, their metabolites, and the rat model of Parkinson's disease. Chem Res Toxicol. 2004 Nov;17(11):1540-8. doi: 10.1021/tx049867r. PMID: 15540952.
Cebrián C, Loike JD, Sulzer D. (2015) Neuroinflammation in Parkinson's disease animal models: a cell stress response or a step in neurodegeneration? Curr Top Behav Neurosci. 22:237-70.
Chen Y, Zhang DQ, Liao Z, Wang B, Gong S, Wang C, Zhang MZ, Wang GH, Cai H, Liao FF, Xu JP (2015) Anti-oxidant polydatin (piceid) protects against substantia nigral motor degeneration in multiple rodent models of Parkinson's disease. Mol Neurodegener. 10:4. doi: 10.1186/1750-1326-10-4.
Chinta SJ, Andersen JK (2006) Reversible inhibition of mitochondrial complex I activity following chronic dopaminergic glutathione depletion in vitro: implications for Parkinson's disease. Free Radic Biol Med. 41(9):1442-8.
Chiu CC, Yeh TH, Lai SC, Wu-Chou YH, Chen CH, Mochly-Rosen D, Huang YC, Chen YJ, Chen CL, Chang YM, Wang HL, Lu CS (2015) Neuroprotective effects of aldehyde dehydrogenase 2 activation in rotenone-induced cellular and animal models of parkinsonism. Exp Neurol. 263:244-53.
Choi BS, Kim H, Lee HJ, Sapkota K, Park SE, Kim S, Kim SJ (2014) Celastrol from 'Thunder God Vine' protects SH-SY5Y cells through the preservation of mitochondrial function and inhibition of p38 MAPK in a rotenone model of Parkinson's disease. Neurochem Res. 39(1):84-96.
Davey GP, Clark JB. (1996) Threshold effects and control of oxidative phosphorylation in nonsynaptic rat brain mitochondria. J Neurochem. 66(4):1617-24.
Delp J, Cediel-Ulloa A, Suciu I, Kranaster P, van Vugt-Lussenburg BM, Munic Kos V, van der Stel W, Carta G, Bennekou SH, Jennings P, van de Water B, Forsby A, Leist M. Neurotoxicity and underlying cellular changes of 21 mitochondrial respiratory chain inhibitors. Arch Toxicol. 2021 Feb;95(2):591-615. doi: 10.1007/s00204-020-02970-5. Epub 2021 Jan 29. PMID: 33512557; PMCID: PMC7870626.
Delp J, Funke M, Rudolf F, Cediel A, Bennekou SH, van der Stel W, Carta G, Jennings P, Toma C, Gardner I, van de Water B, Forsby A, Leist M. Development of a neurotoxicity assay that is tuned to detect mitochondrial toxicants. Arch Toxicol. 2019 Jun;93(6):1585-1608. doi: 10.1007/s00204-019-02473-y. Epub 2019 Jun 12. PMID: 31190196.
Du T, Li L, Song N, Xie J, Jiang H (2010) Rosmarinic acid antagonized 1-methyl-4-phenylpyridinium (MPP+)-induced neurotoxicity in MES23.5 dopaminergic cells. Int J Toxicol. 29(6):625-33.
EFSA Panel on Plant Protection Products and their residues (PPR); Ockleford C, Adriaanse P, Berny P, Brock T, Duquesne S, Grilli S, Hernandez-Jerez AF, Bennekou SH, Klein M, Kuhl T, Laskowski R, Machera K, Pelkonen O, Pieper S, Smith R, Stemmer M, Sundh I, Teodorovic I, Tiktak A, Topping CJ, Wolterink G, Angeli K, Fritsche E, Hernandez-Jerez AF, Leist M, Mantovani A, Menendez P, Pelkonen O, Price A, Viviani B, Chiusolo A, Ruffo F, Terron A, Bennekou SH. Investigation into experimental toxicological properties of plant protection products having a potential link to Parkinson's disease and childhood leukaemia. EFSA J. 2017 Mar 16;15(3):e04691. doi: 10.2903/j.efsa.2017.4691. PMID: 32625422; PMCID: PMC7233269.
Ekstrand M, Terzioglu M, Galter D, Zhu S, Hofstetter C, Lindqvist E, Thams S, Bergstrand A, Hansson FS, Trifunovic A, Hoffer B, Cullheim S, Mohammed AH, Olson L, Larsson NG. (2007) Progressive parkinsonism in mice with respiratory-chain-deficient dopamine neurons. Proc Natl Acad Sci U S A. 104(4):1325-30.
Gandhi S, Wood-Kaczmar A, Yao Z, et al. PINK1-associated Parkinson’s disease is caused by neuronal vulnerability to calcium-induced cell death. Molecular Cell. 2009;33:627–638.
Giovanni A, P K Sonsalla and R E Heikkila. Studies on species sensitivity to the dopaminergic neurotoxin 1-methyl-4-phenyl-1,2,3,6-tetrahydropyridine. Part 2: Central administration of 1-methyl-4-phenylpyridinium.Journal of Pharmacology and Experimental Therapeutics September 1994, 270 (3) 1008-1014;
Gu M, Cooper JM, Taanman JW, Schapira AH (1998) Mitochondrial DNA transmission of the mitochondrial defect in Parkinson's disease. Ann Neurol. 44(2):177-86.
Hajieva P, Mocko JB, Moosmann B, Behl C (2009) Novel imine antioxidants at low nanomolar concentrations protect dopaminergic cells from oxidative neurotoxicity. J Neurochem. 110(1):118-32.
Höglinger GU, Féger J, Prigent A, Michel PP, Parain K, Champy P, Ruberg M, Oertel WH, Hirsch EC (2003) Chronic systemic complex I inhibition induces a hypokinetic multisystem degeneration in rats. J Neurochem. 84(3):491-502.
Inden M, Kitamura Y, Takeuchi H, Yanagida T, Takata K, Kobayashi Y, Taniguchi T, Yoshimoto K, Kaneko M, Okuma Y, Taira T, Ariga H, Shimohama S. Neurodegeneration of mouse nigrostriatal dopaminergic system induced by repeated oral administration of rotenone is prevented by 4-phenylbutyrate, a chemical chaperone. J Neurochem. 2007 Jun;101(6):1491-1504.
Jain A, Mårtensson J, Stole E, Auld PA, Meister A (1991) Glutathione deficiency leads to mitochondrial damage in brain. Proc Natl Acad Sci U S A. 88(5):1913-7.
Jana S, Sinha M, Chanda D, Roy T, Banerjee K, Munshi S, Patro BS, Chakrabarti S (2011) Mitochondrial dysfunction mediated by quinone oxidation products of dopamine: Implications in dopamine cytotoxicity and pathogenesis of Parkinson's disease. Biochim Biophys Acta. 1812(6):663-73.
Janetzky B, Hauck S, Youdim MB, Riederer P, Jellinger K, Pantucek F, Zöchling R, Boissl KW, Reichmann H. (1994) Unaltered aconitase activity, but decreased complex I activity in substantia nigra pars compacta of patients with Parkinson's disease. Neurosci Lett. 169(1-2):126-8.
Jha N, Jurma O, Lalli G, Liu Y, Pettus EH, Greenamyre JT, Liu RM, Forman HJ, Andersen JK (2000) Glutathione depletion in PC12 results in selective inhibition of mitochondrial complex I activity. Implications for Parkinson's disease. J Biol Chem. 275(34):26096-101. Kawaguchi Y, Wilson CJ, Emson PC (1990) Projection subtypes of rat neostriatal matrix cells revealed by intracellular injection of biocytin. J Neurosci. 10(10):3421-38.
Johnson ME, Bobrovskaya L. 2015. An update on the rotenone models of parkinson’s disease: Their ability to reproduce features of clinical disease and model gene-environment interactions. 946). 101-16.
Jorge Regueiro, Nair Olguín, Jesús Simal-Gándara, Cristina Suñol. Toxicity evaluation of new agricultural fungicides in primary cultured cortical neurons, Environmental Research, Volume 140, 2015, 37-44, https://doi.org/10.1016/j.envres.2015.03.013.
Keeney PM, Xie J, Capaldi RA, Bennett JP Jr (2006) Parkinson's disease brain mitochondrial complex I has oxidatively damaged subunits and is functionally impaired and misassembled. J Neurosci. 26(19):5256-64.
Khan FH, Sen T, Maiti AK, Jana S, Chatterjee U, Chakrabarti S (2005) Inhibition of rat brain mitochondrial electron transport chain activity by dopamine oxidation products during extended in vitro incubation: implications for Parkinson's disease. Biochim Biophys Acta. 1741(1-2):65-74.
Khan MM, Raza SS, Javed H, Ahmad A, Khan A, Islam F, Safhi MM, Islam F (2012) Rutin protects dopaminergic neurons from oxidative stress in an animal model of Parkinson's disease. Neurotox Res. 22(1):1-15.
Kita H, Kitai ST (1994) The morphology of globus pallidus projection neurons in the rat: an intracellular staining study. Brain Res. 636(2):308-19.
Koopman W, Willems P (2012) Monogenic mitochondrial disorders. New Engl J Med. 22;366(12):1132-41. doi: 10.1056/NEJMra1012478. Langston JW, Ballard PA Jr (1983) Parkinson's disease in a chemist working with 1-methyl-4-phenyl-1,2,5,6-tetrahydropyridine. N Engl J Med. 309(5):310.
Mann VM, Cooper JM, Krige D, Daniel SE, Schapira AH, Marsden CD (1992) Brain, skeletal muscle and platelet homogenate mitochondrial function in Parkinson's disease. 115 ( Pt 2):333-42.
Marella M, Seo BB, Nakamaru-Ogiso E, Greenamyre JT, Matsuno-Yagi A, Yagi T (2008) Protection by the NDI1 gene against neurodegeneration in a rotenone rat model of Parkinson's disease. PLoS One. 3(1):e1433.
Matsuda W, Furuta T, Nakamura KC, Hioki H, Fujiyama F, Arai R, Kaneko T (2009) Single nigrostriatal dopaminergic neurons form widely spread and highly dense axonal arborizations in the neostriatum. J Neurosci. 29(2):444-53.
Matthews RT, Ferrante RJ, Klivenyi P, Yang L, Klein AM, Mueller G, Kaddurah-Daouk R, Beal MF (1999) Creatine and cyclocreatine attenuate MPTP neurotoxicity. Exp Neurol. 157(1):142-9.
Mizuno Y, Ohta S, Tanaka M, Takamiya S, Suzuki K, Sato T, Oya H, Ozawa T, Kagawa Y. (1989) Deficiencies in complex I subunits of the respiratory chain in Parkinson's disease. Biochem Biophys Res Commun. 163(3):1450-5.
Moosmann B, Behl C (2002) Antioxidants as treatment for neurodegenerative disorders. Expert Opin Investig Drugs. 11(10):1407-35. Moussaoui S, Obinu MC, Daniel N, Reibaud M, Blanchard V, Imperato A (2000) The antioxidant ebselen prevents neurotoxicity and clinical symptoms in a primate model of Parkinson's disease. Exp Neurol. 166(2):235-45.
Mudò G, Mäkelä J, Di Liberto V, Tselykh TV, Olivieri M, Piepponen P, Eriksson O, Mälkiä A, Bonomo A, Kairisalo M, Aguirre JA, Korhonen L, Belluardo N, Lindholm D. (2012) Transgenic expression and activation of PGC-1α protect dopaminergic neurons in the MPTP mouse model of Parkinson's disease. Cell Mol Life Sci. 69(7):1153-65.
Murphy MP. (2009) How mitochondria produce reactive oxygen species. Biochem J. 417(1):1-13.
Muthane U, Ramsay KA, Jiang H, Jackson-Lewis V, Donaldson D, Fernando S, Ferreira M, Przedborski S.Differences in nigral neuron number and sensitivity to 1-methyl-4-phenyl-1,2,3,6-tetrahydropyridine in C57/bl and CD-1 mice. Exp Neurol. 1994 Apr;126(2):195-204.
Orimo S, Uchihara T, Kanazawa T, Itoh Y, Wakabayashi K, Kakita A, Takahashi H (2011) Unmyelinated axons are more vulnerable to degeneration than myelinated axons of the cardiac nerve in Parkinson's disease. Neuropathol Appl Neurobiol. 37(7):791-802.
Park SE, Sapkota K, Choi JH, Kim MK, Kim YH, Kim KM, Kim KJ, Oh HN, Kim SJ, Kim S (2014) Rutin from Dendropanax morbifera Leveille protects human dopaminergic cells against rotenone induced cell injury through inhibiting JNK and p38 MAPK signaling. Neurochem Res. 39(4):707-18.
Parker WD Jr, Boyson SJ, Parks JK (1989) Abnormalities of the electron transport chain in idiopathic Parkinson's disease. Ann Neurol. 26(6):719-23.
Parker WD Jr, Parks JK, Swerdlow RH (2008) Complex I deficiency in Parkinson's disease frontal cortex. Brain Res. 1189:215-8. Perry TL, Godin DV, Hansen S (1982) Parkinson's disease: a disorder due to nigral glutathione deficiency? Neurosci Lett. 1982 Dec 13;33(3):305-10.
Prediger RD, Rial D, Medeiros R, Figueiredo CP, Doty RL, Takahashi RN. Risk is in the air: an intranasal MPTP (1-methyl-4-phenyl-1,2,3,6-tetrahydropyridine) rat model of Parkinson's disease. Ann N Y Acad Sci. 2009 Jul;1170:629-36. doi: 10.1111/j.1749-6632.2009.03885.x.
Prediger RD, Aguiar AS Jr, Matheus FC, Walz R, Antoury L, Raisman-Vozari R, Doty RL.Intranasal administration of neurotoxicants in animals: support for the olfactory vector hypothesis of Parkinson's disease. Neurotox Res. 2012 Jan;21(1):90-116. doi: 10.1007/s12640-011-9281-8. Epub 2011 Oct 15. Review
Rangaraju V, Calloway N, and Ryan TA. 2014. Activity-driven local ATP synthesis is required for synaptic function. Cell. 156(4)825–835.
Schapira AH, Cooper JM, Dexter D, Clark JB, Jenner P, Marsden CD (1990) Mitochondrial complex I deficiency in Parkinson's disease. J Neurochem. 54(3):823-7.
Schapira AH, Cooper JM, Dexter D, Jenner P, Clark JB, Marsden CD (1989) Mitochondrial complex I deficiency in Parkinson's disease. Lancet. 1(8649):1269.
Sherer TB, Betarbet R, Testa CM, Seo BB, Richardson JR, Kim JH, Miller GW, Yagi T, Matsuno-Yagi A, Greenamyre JT (2003) Mechanism of toxicity in rotenone models of Parkinson's disease. J Neurosci. 23(34):10756-64.
Sherer TB, Richardson JR, Testa CM, Seo BB, Panov AV, Yagi T, Matsuno-Yagi A, Miller GW, Greenamyre JT (2007) Mechanism of toxicity of pesticides acting at complex I: relevance to environmental etiologies of Parkinson's disease. J Neurochem. 100(6):1469-79.
Snow BJ, Vingerhoets FJ, Langston JW, Tetrud JW, Sossi V, Calne DB. Pattern of dopaminergic loss in the striatum of humans with MPTP induced parkinsonism. J Neurol Neurosurg Psychiatry. 2000 Mar;68(3):313-6.
Starkov AA (2008) The role of mitochondria in reactive oxygen species metabolism and signaling. Ann N Y Acad Sci. 1147:37-52.
Swerdlow RH, Parks JK, Miller SW, Tuttle JB, Trimmer PA, Sheehan JP, Bennett JP Jr, Davis RE, Parker WD Jr (1996) Origin and functional consequences of the complex I defect in Parkinson's disease. Ann Neurol. 40(4):663-71.
Surmeier DJ1, Guzman JN, Sanchez-Padilla J, Goldberg JA. 2010. What causes the death of dopaminergic neurons in Parkinson's disease? Prog Brain Res. 2010;183:59-77. doi: 10.1016/S0079-6123(10)83004-3.
Sulzer D, Surmeier DJ. 2013. Neuronal vulnerability, pathogenesis, and Parkinson’s disease. Movement Disorders. 28 (6) 715-24.
Tait SWG, Green DR. Mitochondria and cell death: outer membrane permeabilization and beyond. Nat Rev Mol Cell Biol. 2010;11:621–632.
Tebby C, Gao W, Delp J, Carta G, van der Stel W, Leist M, Jennings P, van de Water B, Bois FY. A quantitative AOP of mitochondrial toxicity based on data from three cell lines. Toxicol In Vitro. 2022 Jun;81:105345. doi: 10.1016/j.tiv.2022.105345. Epub 2022 Mar 10. PMID:35278637.
Tepper JM, Bolam JP (2004) Functional diversity and specificity of neostriatal interneurons. Curr Opin Neurobiol. 14(6):685-92.
Van der Stel W, Carta G, Eakins J, Darici S, Delp J, Forsby A, Bennekou SH, Gardner I, Leist M, Danen EHJ, Walker P, van de Water B, Jennings P. Correction to: Multiparametric assessment of mitochondrial respiratory inhibition in HepG2 and RPTEC/TERT1 cells using a panel of mitochondrial targeting agrochemicals. Arch Toxicol. 2020 Aug;94(8):2731-2732. doi: 10.1007/s00204-020-02849-5. Erratum for: Arch Toxicol. 2020 Aug;94(8):2707-2729. doi: 10.1007/s00204-020-02792-5. PMID: 32720191; PMCID: PMC7645484.
van der Stel, Wanda; Bennekou, Susanne Hougaard; Carta, Giada; Eakins, Julie; Delp, Johannes; Forsby, Anna; Kamp, Hennicke; Gardner, Ian; Zdradil, Barbara; Pastor, Manual (2020) ENV/JM/MONO(2020)22 CASE STUDY ON THE USE OF INTEGRATED APPROACHES TO TESTING AND ASSESSMENT FOR IDENTIFICATION AND CHARACTERISATION OF PARKINSONIAN HAZARD LIABILITY OF DEGUELIN BY AN AOP-BASED TESTING AND READ ACROSS APPROACH Series on Testing and Assessment No. 326
van der Stel W, Yang H, Vrijenhoek NG, Schimming JP, Callegaro G, Carta G, Darici S, Delp J, Forsby A, White A, le Dévédec S, Leist M, Jennings P, Beltman JB, van de Water B, Danen EHJ. Mapping the cellular response to electron transport chain inhibitors reveals selective signaling networks triggered by mitochondrial perturbation. Arch Toxicol. 2022 Jan;96(1):259-285. doi: 10.1007/s00204-021-03160-7. Epub 2021 Oct 13. PMID: 34642769; PMCID: PMC8748354.
Wen Y, Li W, Poteet EC, Xie L, Tan C, Yan LJ, Ju X, Liu R, Qian H, Marvin MA, Goldberg MS, She H, Mao Z, Simpkins JW, Yang SH (2011) Alternative mitochondrial electron transfer as a novel strategy for neuroprotection. J Biol Chem. 286(18):16504-15.
Wu Y, Richard S, Parent A (2000) The organization of the striatal output system: a single-cell juxtacellular labeling study in the rat. Neurosci Res. 38(1):49-62.
Youle RJ, van der Bliek AM. 2012. Mitochondrial fission, fusion and stress. Science. 337:1062–1065.
Zhu C, Vourc'h P, Fernagut PO, Fleming SM, Lacan S, Dicarlo CD, Seaman RL, Chesselet MF (2004) Variable effects of chronic subcutaneous administration of rotenone on striatal histology. J Comp Neurol. 478(4):418-26.